Reaction: UDP-N-acetyl-D-galactosamine:D-galactosyl-1,4-D-galactosyl-1,4--D-glucosylceramide beta-N-acetyl-D-galactosaminyltransferase
KEGG reaction R05631

[Equation]
UDP-N-acetyl-D-galactosamine + alpha-D-Galactosyl-(1->4)-beta-D-galactosyl-(1->4)-beta-D-glucosyl-(1<->1)-ceramide <=> UDP + Globoside

[Compounds]
UDP (C00015, C9H14N2O12P2)
UDP-N-acetyl-D-galactosamine (C00203, C17H27N3O17P2)
Globoside (C03272, C45H79N2O23R)
alpha-D-Galactosyl-(1->4)-beta-D-galactosyl-(1->4)-beta-D-glucosyl-(1<->1)-ceramide (C04737, C37H66NO18R)

[Substrate-product pairs]
UDP / UDP-N-acetyl-D-galactosamine (RC00005)
Globoside / alpha-D-Galactosyl-(1->4)-beta-D-galactosyl-(1->4)-beta-D-glucosyl-(1<->1)-ceramide (RC00049)

[Enzymes]
globotriaosylceramide 3-beta-N-acetylgalactosaminyltransferase (EC 2.4.1.79)

[Comment]
Same as: R05962

[Cross-references]
RHEA: 22255
